Text mining of the figure suggests these Homo sapiens genes: DHRS9, CYP11A1, CYP17A1, PARPBP, DPYD, DPYS, UMOD

Caption: Biosynthetic Pathway of Neurosteroids. The Neurosteroids in Blue Colour Bold Font Are Presented in the Current Review.3, 30
Paper: Neurosteroid Levels in Pregnancy and Its Implications for Mental Health: A Literature Review. Kuppan Gokulakrishnan, et al. Ann Neurosci. 2026 Jul;33(3). PMC12276211, F1
Pathway figure: Biosynthetic Pathway of Neurosteroids. The Neurosteroids in Blue Colour Bold Font Are Presented in the Current Review.3, 30
